phosphatidylethanolamine-KDO2-lipidA (cpd27790) in ModelSEED biochemistry

formula C86H154N3O40P3, charge -6, mass 1967.0; SMILES CCCCCCCCCCC[C@@H](O)CC(=O)N[C@H]1[C@H](OC[C@H]2O[C@H](OP(=O)([O-])[O-])[C@H](NC(=O)C[C@H](O)CCCCCCCCCCC)[C@@H](OC(=O)C[C@H](O)CCCCCCCCCCC)[C@@H]2O)O[C@H](CO[C@]2(C(=O)[O-])C[C@@H](O[C@]3(C(=O)[O-])C[C@@H](O)[C@@H](O)[C@@H]([C@@H](CO)OP(=O)([O-])OCC[NH3+])O3)[C@@H](O)[C@@H]([C@H](O)CO)O2)[C@@H](OP(=O)([O-])[O-])[C@@H]1OC(=O)C[C@H](O)CCCCCCCCCCC; InChIKey KRXYYUZJVIKNHD-FSGBJRFRSA-H

Synonyms: 7-O-[(2-azaniumylethoxy)phosphinato]-3-deoxy-alpha-D-manno-oct-2-ulopyranonosyl-(2->4)-3-deoxy-alpha-D-manno-oct-2-ulopyranonosyl-(2->6)-2-deoxy-3-O-[(3R)-3-hydroxytetradecanoyl]-2-{[(3R)-3-hydroxytetradecanoyl]amino}-4-O-phosphonato-beta-D-glucopyranosyl-(1->6)-2-deoxy-3-O-[(3R)-3-hydroxytetradecanoyl]-2-{[(3R)-3-hydroxytetradecanoyl]amino}-1-O-phosphonato-alpha-D-glucopyranose; 7-O-[2-aminoethoxy(hydroxy)phosphoryl]-alpha-D-Kdo-(2->4)-alpha-D-Kdo-(2->6)-lipid IVA; 7-O-[2-aminoethoxy(hydroxy)phosphoryl]-alpha-Kdo-(2->4)-alpha-Kdo-(2->6)-lipid IVA; 7-O-[2-aminoethoxy(hydroxy)phosphoryl]-alpha-Kdo-(2->4)-alpha-Kdo-(2->6)-lipid IVA (E. coli); phosphatidylethanolamine-Kdo2-lipid IVA

MetaCyc PHOSPHATIDYLETHANOLAMINE-KDO2; ChEBI 87107

Formed in:
- kdo2-lipid iva + L-1-PHOSPHATIDYL-ETHANOLAMINE <=> 1,2-Diacyl-sn-glycerol + phosphatidylethanolamine-KDO2-lipidA (rxn26084, EC 2.7.8.42)
- kdo2-lipid iva + a 1,2-diacyl-sn-glycero-3-phosphoethanolamine <=> phosphatidylethanolamine-KDO2-lipidA + a 1,2-diacyl-sn-glycerol (rxn52369)